One subsystem of Ankrah2021 - Genome scale metabolic model of Drosophila gut microbe Acetobacter tropicalis (BioModels MODEL2002040004), a genome-scale metabolic model of Acetobacter tropicalis: 16 reactions and 27 genes.

- L-Malate + NAD+ → CO2 + NADH + Pyruvate in the cytoplasm. Malic enzyme (NAD) (EC 1.1.1.38), encoded by AtDm6_2179.
- ATP + Phosphate + Pyruvate ⇌ AMP + H+ + Phosphoenolpyruvate + Diphosphate in the cytoplasm. Pyruvate,phosphate dikinase. (EC 2.7.9.1), encoded by AtDm6_2046.
- CO2 + H2O + Phosphoenolpyruvate → H+ + Oxaloacetate + Phosphate in the cytoplasm. Phosphoenolpyruvate carboxylase (EC 4.1.1.31), encoded by AtDm6_2338.
- D-Lactate + NAD+ ⇌ H+ + NADH + Pyruvate in the cytoplasm. D-lactate dehydrogenase (EC 1.1.1.28), encoded by AtDm6_1387.
- 2 Ferricytochrome c + D-Lactate ⇌ 2 Ferrocytochrome c + Pyruvate in the cytoplasm. D_LACD (EC 1.1.1.28), encoded by AtDm6_1387.
- H+ + NADH + Pyruvate ⇌ L-Lactate + NAD+ in the cytoplasm. L-lactate dehydrogenase (EC 1.1.1.27), encoded by AtDm6_1966 or AtDm6_2189.
- D-Lactate + Ubiquinone-8 → Pyruvate + Ubiquinol-8 in the cytoplasm. D-lactate dehydrogenase (EC 1.1.1.28), encoded by AtDm6_1387.
- Aminoacetaldehyde + H2O + NAD+ → Glycine + 2 H+ + NADH in the cytoplasm. AACGLYDH (EC 1.2.1.3), encoded by AtDm6_1172 or AtDm6_2557 or AtDm6_2561 or AtDm6_3307 or AtDm6_3195 or AtDm6_1947 or AtDm6_2803.
- Glycerol + NAD+ ⇌ D-Glyceraldehyde + H+ + NADH in the cytoplasm. Alcohol dehydrogenase (glycerol) (EC 1.1.1.1, 1.1.1.71, 1.2.1.10), encoded by AtDm6_0021 or AtDm6_1153 or AtDm6_1541 or AtDm6_0318 or AtDm6_0479.
- Acetate + ATP ⇌ Acetyl phosphate + ADP in the cytoplasm. Acetate kinase (EC 2.7.2.1), encoded by AtDm6_3575.
- Acetyl-CoA + Phosphate ⇌ Acetyl phosphate + CoA in the cytoplasm. Phosphotransacetylase (EC 2.3.1.8), encoded by AtDm6_1780.
- Acetate + ATP + CoA → Acetyl-CoA + AMP + Diphosphate in the cytoplasm. Acetyl-CoA synthetase (EC 6.2.1.1), encoded by AtDm6_2477 or AtDm6_3261 or AtDm6_2252 or AtDm6_1234.
- Acetyl-CoA + Carboxybiotin-carboxyl-carrier protein → Holo-[carboxylase] + Malonyl-CoA in the cytoplasm. ACCOACL, encoded by AtDm6_3657 and AtDm6_1364.
- Acetate + CoA + H+ ⇌ Acetyl-CoA + H2O in the cytoplasm. Acetyl-CoA hydrolase (EC 3.1.2.1), encoded by AtDm6_2861.
- ATP + CoA + Propionate (n-C3:0) → ADP + Phosphate + Propanoyl-CoA in the cytoplasm. Acetate-CoA ligase (ADP-forming) (EC 6.2.1.13), encoded by AtDm6_2477 or AtDm6_3261 or AtDm6_2252 or AtDm6_1234.
- H2O + L-Lactaldehyde + NAD+ → 2 H+ + L-Lactate + NADH in the cytoplasm. Lactaldehyde dehydrogenase (EC 1.2.1.22, 1.2.1.21), encoded by AtDm6_1172.

Genes: AtDm6_2046, AtDm6_2179, AtDm6_3657, AtDm6_1364, AtDm6_1387, AtDm6_1172, AtDm6_2557, AtDm6_2561, AtDm6_3307, AtDm6_3195, AtDm6_1947, AtDm6_2803, AtDm6_0021, AtDm6_1153, AtDm6_1541, AtDm6_0318, AtDm6_0479, AtDm6_3575, AtDm6_1780, AtDm6_2338, AtDm6_2477, AtDm6_3261, AtDm6_2252, AtDm6_1234, AtDm6_2861, AtDm6_1966, AtDm6_2189

Subsystem: Pyruvate metabolism